Curated chemical-gene interactions, Comparative Toxicogenomics Database (part 1 of 2)
Organism: Homo sapiens

The compound results in decreased phosphorylation of protein:
- CHUK (PMID 17322126)

The compound results in decreased activity of protein:
- HMGCR (PMID 12477733)

Interactions in context:
- the compound inhibits the reaction [Asbestos, Crocidolite results in increased activity of AKT1 protein] (PMID 17322126)
- the compound inhibits the reaction [Asbestos, Crocidolite results in increased expression of AKT1 mRNA] (PMID 17322126)
- the compound inhibits the reaction [Simvastatin results in increased expression of BBC3 protein] (PMID 20045437)
- the compound inhibits the reaction [Lovastatin results in decreased expression of BCL2 protein] (PMID 12094262)
- the compound inhibits the reaction [Simvastatin results in increased expression of BMP2 mRNA] (PMID 10814523)
- the compound inhibits the reaction [Atorvastatin results in increased activity of CASP3 protein] (PMID 16470222)
- the compound inhibits the reaction [cerivastatin results in increased activity of CASP3 protein] (PMID 16470222)
- the compound inhibits the reaction [Fluvastatin results in increased cleavage of and results in increased activity of CASP3 protein] (PMID 24964743)
- the compound inhibits the reaction [Simvastatin results in increased activity of CASP3 protein] (PMID 16470222, 17428261, 20427495)
- the compound inhibits the reaction [Simvastatin results in increased expression of CASP3 protein] (PMID 15949312)
- the compound inhibits the reaction [Simvastatin results in increased activity of CASP7 protein] (PMID 20427495)
- the compound inhibits the reaction [Simvastatin results in increased cleavage of CASP7 protein] (PMID 20045437)
- the compound inhibits the reaction [Fluvastatin results in increased activity of CASP8 protein] (PMID 24964743)
- the compound inhibits the reaction [Simvastatin results in increased cleavage of CASP9 protein] (PMID 20045437)
- the compound inhibits the reaction [Atorvastatin inhibits the reaction [TNF results in increased expression of CCL2 mRNA]] (PMID 12117737)
- the compound inhibits the reaction [Atorvastatin results in decreased expression of CCL2 mRNA] (PMID 12117737)
- the compound inhibits the reaction [cerivastatin inhibits the reaction [TNF results in increased expression of CCL2 mRNA]] (PMID 12117737)
- the compound inhibits the reaction [Simvastatin inhibits the reaction [IFNG results in increased expression of CCL2 mRNA]] (PMID 16321392)
- the compound inhibits the reaction [Simvastatin inhibits the reaction [TNF results in increased expression of CCL2 mRNA]] (PMID 12117737, 16321392)
- the compound inhibits the reaction [Simvastatin results in decreased expression of CCL2 mRNA] (PMID 12117737)
- the compound inhibits the reaction [Simvastatin inhibits the reaction [IFNG results in increased expression of CCL3 mRNA]] (PMID 16321392)
- the compound inhibits the reaction [Simvastatin inhibits the reaction [IFNG results in increased expression of CCL4 mRNA]] (PMID 16321392)
- the compound inhibits the reaction [Simvastatin inhibits the reaction [TNF results in increased expression of CCL4 mRNA]] (PMID 16321392)
- the compound inhibits the reaction [Simvastatin inhibits the reaction [IFNG results in increased expression of CCR1 mRNA]] (PMID 16321392)
- the compound inhibits the reaction [Simvastatin inhibits the reaction [IFNG results in increased expression of CCR2 mRNA]] (PMID 16321392)
- the compound inhibits the reaction [Simvastatin inhibits the reaction [TNF results in increased expression of CCR4 mRNA]] (PMID 16321392)
- the compound inhibits the reaction [Simvastatin inhibits the reaction [IFNG results in increased expression of CCR5 mRNA]] (PMID 16321392)
- the compound inhibits the reaction [Simvastatin inhibits the reaction [CD40LG results in increased expression of VCAM1 mRNA]] (PMID 18269829)
- the compound inhibits the reaction [Simvastatin results in decreased expression of CD44 protein] (PMID 21199873)
- the compound inhibits the reaction [Lovastatin results in increased expression of CENPF protein] (PMID 12467231)
- the compound inhibits the reaction [Paclitaxel results in increased expression of CENPF protein] (PMID 12467231)
- the compound inhibits the reaction [Asbestos, Crocidolite results in increased activity of and results in increased phosphorylation of CHUK protein] (PMID 17322126)
- the compound inhibits the reaction [Simvastatin results in decreased expression of COL1A1 mRNA] (PMID 16575855)
- the compound inhibits the reaction [Simvastatin inhibits the reaction [CRP results in increased expression of RETN mRNA]] (PMID 18023360)
- the compound inhibits the reaction [Simvastatin inhibits the reaction [CRP results in increased secretion of RETN protein]] (PMID 18023360)
- the compound inhibits the reaction [Atorvastatin inhibits the reaction [TNF results in increased expression of CXCL8 mRNA]] (PMID 12117737)
- the compound inhibits the reaction [Atorvastatin results in decreased expression of CXCL8 mRNA] (PMID 12117737)
- the compound inhibits the reaction [cerivastatin inhibits the reaction [TNF results in increased expression of CXCL8 mRNA]] (PMID 12117737)
- the compound inhibits the reaction [Simvastatin inhibits the reaction [TNF results in increased expression of CXCL8 mRNA]] (PMID 12117737, 16511915)
- the compound inhibits the reaction [Simvastatin results in decreased expression of CXCL8 mRNA] (PMID 12117737)
- the compound inhibits the reaction [Fluvastatin results in decreased expression of DDB2 mRNA] (PMID 24964743)
- the compound inhibits the reaction [Fluvastatin results in decreased expression of DDB2 protein] (PMID 24964743)
- the compound inhibits the reaction [Simvastatin results in decreased expression of EDN1 mRNA] (PMID 18390205)
- the compound inhibits the reaction [Simvastatin results in decreased expression of EDN1 protein] (PMID 18390205)
- the compound inhibits the reaction [Fluvastatin results in decreased expression of F3 mRNA] (PMID 9081680)
- the compound inhibits the reaction [Fluvastatin results in decreased expression of F3 protein] (PMID 9081680)
- the compound inhibits the reaction [Simvastatin results in decreased expression of F3] (PMID 12753293)
- the compound inhibits the reaction [Simvastatin inhibits the reaction [IFNG results in increased expression of HLA-DRA protein]] (PMID 11219190)
- [25-hydroxycholesterol co-treated with the compound] results in increased ubiquitination of HMGCR protein (PMID 21944868)
- the compound inhibits the reaction [Simvastatin inhibits the reaction [TNF results in increased expression of ICAM1 mRNA]] (PMID 20863785)
- the compound inhibits the reaction [Simvastatin promotes the reaction [IL1B protein results in increased expression of ICAM1 protein]] (PMID 10946302)
- the compound inhibits the reaction [Simvastatin inhibits the reaction [IFNG results in increased expression of TNFRSF4 mRNA]] (PMID 19589242)
- the compound inhibits the reaction [Simvastatin inhibits the reaction [IFNG results in increased expression of TNFRSF4 protein]] (PMID 19589242)
- the compound inhibits the reaction [Simvastatin inhibits the reaction [IFNG results in increased expression of TNFSF4 mRNA]] (PMID 19589242)
- the compound inhibits the reaction [Simvastatin inhibits the reaction [IFNG results in increased expression of TNFSF4 protein]] (PMID 19589242)
- the compound inhibits the reaction [Simvastatin results in decreased expression of IL17A mRNA] (PMID 18453621)
- the compound inhibits the reaction [Simvastatin inhibits the reaction [[IL1A co-treated with PDGFB] results in increased secretion of MMP9 protein]] (PMID 15728660)
- the compound inhibits the reaction [Simvastatin inhibits the reaction [TNF results in increased secretion of IL1B protein]] (PMID 17075836)
- the compound inhibits the reaction [Simvastatin promotes the reaction [IL1B protein results in increased expression of SELE protein]] (PMID 10946302)
- the compound inhibits the reaction [Atorvastatin inhibits the reaction [TNF results in increased expression of IL6 mRNA]] (PMID 12117737)
- the compound inhibits the reaction [Atorvastatin results in decreased expression of IL6 mRNA] (PMID 12117737)
- the compound inhibits the reaction [cerivastatin inhibits the reaction [TNF results in increased expression of IL6 mRNA]] (PMID 12117737)
- the compound inhibits the reaction [Simvastatin inhibits the reaction [IL6 results in increased expression of VEGFA mRNA]] (PMID 16424782)
- the compound inhibits the reaction [Simvastatin inhibits the reaction [IL6 results in increased expression of VEGFA protein]] (PMID 16424782)
- the compound inhibits the reaction [Simvastatin inhibits the reaction [TNF results in increased expression of IL6 mRNA]] (PMID 12117737, 16511915)
- the compound inhibits the reaction [Simvastatin inhibits the reaction [TNF results in increased secretion of IL6 protein]] (PMID 17075836)
- the compound inhibits the reaction [Simvastatin results in decreased expression of IL6 mRNA] (PMID 12117737)
- the compound inhibits the reaction [Atorvastatin results in increased expression of [ITGA2 protein binds to ITGB1 protein]] (PMID 12500026)
- the compound inhibits the reaction [Pravastatin results in increased expression of [ITGA2 protein binds to ITGB1 protein]] (PMID 12500026)
- the compound inhibits the reaction [Atorvastatin results in increased expression of ITGB1 mRNA] (PMID 12500026)
- the compound inhibits the reaction [Simvastatin results in increased expression of KLF2 mRNA] (PMID 20493886)
- the compound inhibits the reaction [Atorvastatin results in decreased phosphorylation of MAPK1 protein] (PMID 16470222)
- the compound inhibits the reaction [Atorvastatin results in decreased phosphorylation of MAPK3 protein] (PMID 16470222)
- the compound inhibits the reaction [Simvastatin inhibits the reaction [Lipopolysaccharides results in increased secretion of MMP1 protein]] (PMID 18625914)
- the compound inhibits the reaction [Simvastatin results in decreased expression of MMP1 mRNA] (PMID 17303772)
- the compound inhibits the reaction [Simvastatin results in decreased expression of MMP1 protein] (PMID 17303772)
- the compound inhibits the reaction [Simvastatin results in decreased secretion of MMP1 protein] (PMID 17303772)
- the compound inhibits the reaction [Simvastatin inhibits the reaction [Tetradecanoylphorbol Acetate results in increased secretion of MMP9 protein]] (PMID 15728660)
- the compound inhibits the reaction [Simvastatin inhibits the reaction [Acrolein results in increased expression of MUC5AC protein]] (PMID 20359552)
- 3,3-dimethylallyl pyrophosphate inhibits the reaction [MVK protein results in increased phosphorylation of the compound] (PMID 9392419)
- dolichol monophosphate inhibits the reaction [MVK protein results in increased phosphorylation of the compound] (PMID 9392419)
- Farnesol inhibits the reaction [MVK protein results in increased phosphorylation of the compound] (PMID 9392419)
- farnesyl pyrophosphate inhibits the reaction [MVK protein results in increased phosphorylation of the compound] (PMID 9392419)
- geranyl diphosphate inhibits the reaction [MVK protein results in increased phosphorylation of the compound] (PMID 9392419)
- geranylgeranyl pyrophosphate inhibits the reaction [MVK protein results in increased phosphorylation of the compound] (PMID 9392419)
- isopentenyl pyrophosphate inhibits the reaction [MVK protein results in increased phosphorylation of the compound] (PMID 9392419)
- MVK protein results in increased phosphorylation of the compound (PMID 9392419)
- the compound inhibits the reaction [Asbestos, Crocidolite affects the localization of NFKB1 protein] (PMID 17322126)
- the compound inhibits the reaction [Simvastatin inhibits the reaction [TNF protein results in increased activity of [NFKB1 protein binds to RELA protein]]] (PMID 17277159)
- the compound inhibits the reaction [Asbestos, Crocidolite results in decreased expression of and results in increased phosphorylation of NFKBIA protein] (PMID 17322126)
- the compound inhibits the reaction [Simvastatin inhibits the reaction [TNF results in increased degradation of NFKBIA protein]] (PMID 17075836)
- the compound inhibits the reaction [Fluvastatin results in increased expression of NOS2 protein] (PMID 24964743)
- the compound inhibits the reaction [Simvastatin results in increased expression of NOS3 mRNA] (PMID 20493886)
- the compound inhibits the reaction [Y 27632 results in increased phosphorylation of NOS3 protein] (PMID 17322126)
- the compound inhibits the reaction [Simvastatin results in decreased expression of NR4A3 mRNA] (PMID 16005304)
- the compound inhibits the reaction [Simvastatin promotes the reaction [TNFSF10 protein results in increased cleavage of PARP1 protein]] (PMID 21910007)
- the compound inhibits the reaction [Simvastatin results in increased cleavage of PARP1 protein] (PMID 20045437)
- the compound inhibits the reaction [TNFSF10 protein promotes the reaction [Simvastatin results in increased cleavage of PARP1 protein]] (PMID 21910007)
- the compound inhibits the reaction [Asbestos, Crocidolite results in increased expression of PCNA protein] (PMID 17322126)
- the compound inhibits the reaction [Clostridium difficile lethal toxin B results in increased expression of PCNA protein] (PMID 17322126)
- the compound inhibits the reaction [Y 27632 results in increased expression of PCNA protein] (PMID 17322126)
- the compound inhibits the reaction [Simvastatin results in decreased activity of PDGFB protein] (PMID 8231022)
- the compound inhibits the reaction [Simvastatin results in increased expression of PLAT] (PMID 12753293)
- the compound inhibits the reaction [Simvastatin results in increased expression of PLAT mRNA] (PMID 12371961)
- the compound inhibits the reaction [pitavastatin results in increased expression of PON1 mRNA] (PMID 15690306)
- the compound inhibits the reaction [Simvastatin promotes the reaction [SREBF2 protein binds to PON1 promoter]] (PMID 14500290)
- the compound inhibits the reaction [Simvastatin results in increased expression of PON1 mRNA] (PMID 14500290)
- the compound inhibits the reaction [cerivastatin promotes the reaction [Bezafibrate results in increased activity of [PPARA protein binds to RXRA protein]]] (PMID 11779144)
- the compound affects the reaction [Lovastatin analog results in increased expression of PTGS2 protein] (PMID 26863638)
- the compound inhibits the reaction [Simvastatin promotes the reaction [sphingosine 1-phosphate results in increased expression of PTGS2 mRNA]] (PMID 18612546)
- the compound inhibits the reaction [Lovastatin affects the localization of RAC1 protein] (PMID 12933658)
- the compound affects the reaction [Menthol analog results in increased expression of RAP1A protein] (PMID 12671036)
- the compound affects the reaction [Menthol results in increased expression of RAP1A protein] (PMID 12671036)
- the compound affects the reaction [myrtenol results in increased expression of RAP1A protein] (PMID 12671036)
- the compound affects the reaction [perillaldehyde results in increased expression of RAP1A protein] (PMID 12671036)
- the compound affects the reaction [perillyl alcohol results in increased expression of RAP1A protein] (PMID 12671036)
- the compound inhibits the reaction [cerivastatin results in decreased geranoylation of RAP1A protein] (PMID 25578243)
- the compound inhibits the reaction [Simvastatin results in decreased geranoylation of RAP1A protein] (PMID 25578243)
- the compound inhibits the reaction [Asbestos, Crocidolite affects the localization of RELA protein] (PMID 17322126)
- the compound affects the reaction [2-methyl-5-(1-methylethenyl)cyclohexanol results in increased expression of RHOA protein] (PMID 12671036)
- the compound affects the reaction [carvone results in increased expression of RHOA protein] (PMID 12671036)
- the compound affects the reaction [Menthol analog results in increased expression of RHOA protein] (PMID 12671036)
- the compound affects the reaction [myrtenol results in increased expression of RHOA protein] (PMID 12671036)
- the compound affects the reaction [perillaldehyde results in increased expression of RHOA protein] (PMID 12671036)
- the compound affects the reaction [perillic acid results in increased expression of RHOA protein] (PMID 12671036)

Compound: Mevalonic Acid (MeSH D008798)
